# i-AAA complex
Organism: Saccharomyces cerevisiae S288C
Complex Portal accession: CPX-1655
Also called: i-AAA protease

Mitochondrial ATP-dependent protease, crucial for mitochondrial DNA-independent growth. Proteins residing in the IMS are transported across the outer membrane in a largely unfolded state and the complex appears to play a role as a folding assistant.

Properties: MW = 1000 kDa. Embedded in the inner membrane with the proteolytic domains facing the intermembrane space.

Gene Ontology: metalloendopeptidase activity (GO:0004222); protein import into mitochondrial intermembrane space (GO:0045041); i-AAA complex (GO:0031942); protein catabolic process (GO:0030163); ATP binding (GO:0005524); mitochondrial inner membrane (GO:0005743)

Components:
- zinc(2+) (CHEBI:29105)
- MGR1 (Mitochondrial inner membrane i-AAA protease supercomplex subunit MGR1, UniProt P25573)
- YME1 (Mitochondrial inner membrane i-AAA protease supercomplex subunit YME1, UniProt P32795)
- MGR3 (Mitochondrial inner membrane i-AAA protease supercomplex subunit MGR3, UniProt Q04472)

EC: 3.4.24
Evidence: biological system reconstruction evidence based on inference from background scientific knowledge used in manual assertion (ECO:0005547)
References: PMID 11212342